Reaction: Threonyl-Tyrosyl-Methionine [side 1] = Threonyl-Tyrosyl-Methionine [side 2]
Mass and charge balanced. Transport between compartments.
Compounds:
- Threonyl-Tyrosyl-Methionine (MNXM744917; biggM:thrtyrmet), C18H27N3O6S, charge 0, SMILES CSCC[C@@H](NC(=O)[C@H](CC1=CC=C(O)C=C1)NC(=O)[C@H](N)[C@@H](C)O)C(=O)O

The same reaction in each source database:
- BiGG: Threonyl-Tyrosyl-Methionine [model boundary] = Threonyl-Tyrosyl-Methionine [extracellular]

Names: Exchange of ThrtyrMet

Source identifiers: BiGG EX_thrtyrmet_e
MetaNetX MNXR157152
